ANKLE2 (Homo sapiens): relations recorded in PhosphoSitePlus

ANKLE2 has its phosphorylation controlled by CDK2 [PMID 16964243, 18669648, 18847512, 19276368, 21552520, 21712546 and 13 more].